High-throughput cluster 218
Organism: Saccharomyces cerevisiae S288C
Source: YHTP2008, clusters from affinity purification and mass spectrometry

Subunits:
DRE2
TAH18